Organism: Bos taurus
Type: enzyme
General function: Involved in steroid hormone receptor activity

Associated metabolites:
Vitamin D3

Protein: Vitamin D3 receptor (gene VDR, UniProt Q19MM0, BMDBP01913)